Automatic matches of the figure's words to Homo sapiens gene names (unchecked): MAPK13, MAPK9, MAPK14, MAPK8, MAPK12, MAPK10, MAPK11, MAPK1, MAPK3

Caption: Regulation of cyclin C relocalization by the CWI pathway after H2O2 stress. H2O2-induced damage is recognized by the cell wall sensors (yellow), which transmit the stress signal via Rho1 to the CWI MAPK, pathway resulting in phosphorylation of Slt2p and Kdx1 (P). Activated Slt2p translocates to the nucleus and phosphorylates cyclin C at serine 266. Activated Kdx1p is also imported into the nucleus, where it binds to Ask10p. This binding permits Ask10p to be phosphorylated by an unknown kinase. Thereafter, cyclin C translocates to the cytoplasm, where it is required for mitochondrial fission and cell death.
Paper: Slt2p phosphorylation induces cyclin C nuclear-to-cytoplasmic translocation in response to oxidative stress. Chunyan Jin, et al. Mol Biol Cell. 2014 Apr 15;25(8):1396-1407. PMC3983003, F9
Pathway figure: Regulation of cyclin C relocalization by the CWI pathway after H2O2 stress
